Reaction: DNA-With-G-A-Mismatch = DNA-With-Mismatched-Adenine
Not balanced or not checked.

The same reaction in each source database:
- ModelSEED: DNA-With-G-A-Mismatch = DNA-With-Mismatched-Adenine

Names: RXN0-2661.c

Source identifiers: ModelSEED rxn26025
MetaNetX MNXR177644
